# PhoB regulon

Organism: Thermotoga lettingae TMO
Source: RegPrecise 3
Regulator type: Transcription factor
Regulation mode: activator
Size: 5 genes in 1 operons
Method: comparative genomics reconstruction; positions are relative to the first gene's start codon

Regulated operons:
Operon pstS-pstC-pstA-pstB-phoU
  Site: GTTAAAA-(3)-TTTGATA at -86 (score 6)
  pstS (Tlet_1702): Phosphate ABC transport system, substrate-binding protein
  pstC (Tlet_1701): Phosphate ABC transport system, permease protein 1
  pstA (Tlet_1700): Phosphate ABC transport system, permease protein 2
  pstB (Tlet_1699): Phosphate ABC transport system, ATP-binding protein
  phoU (Tlet_1698): Regulator of phosphate transport

Biological process: Phosphate metabolism
Effector: Inorganic phosphate
Regulator family: OmpR
Regulator locus tag: Tlet_1703
Regulog: PhoB - Thermotogales
